TFF2: pathway-derived functional interactions
Reactome functional interaction network. Organism: Homo sapiens.

- TFF2 acts on [activation] CTNNB1, GH1, GHR, GRB2, SHC1.
- TFF2 is acted on by [expression control] USF1, USF2.
- TFF2 is functionally linked, without direction, to [same complex, shared input] CSK.